EC 2.6.1.59: dTDP-4-amino-4,6-dideoxygalactose transaminase (BRENDA)
Reaction: dTDP-4-amino-4,6-dideoxy-alpha-D-galactose + 2-oxoglutarate = dTDP-4-dehydro-6-deoxy-alpha-D-galactose + L-glutamate
Class: Transferases > Transferring nitrogenous groups > Transaminases
Synonyms: aminotransferase, thymidine diphosphoaminodideoxygalactose, thymidine diphosphate 4-keto-6-deoxy-D-glucose transaminase, thymidine diphospho-4-keto-6-deoxy-D-glucose glucamic transaminase, thymidine diphospho-4-keto-6-deoxy-D-glucose transaminase, WecE
MetaCyc pathways: dTDP-N-acetylthomosamine biosynthesis

Protein in Escherichia coli: wecE (P27833) [Hwang 2004]
Substrates and products in Escherichia coli: dTDP-4-dehydro-6-deoxy-D-glucose + L-glutamate -> dTDP-4-amino-4,6-dideoxy-D-galactose + 2-oxoglutarate [Hwang 2004]; dTDP-4-dehydro-6-deoxy-D-glucose + L-glutamine -> dTDP-4-amino-4,6-dideoxy-D-galactose + 2-oxoglutaramate (65% of the activity with L-glutamate) [Hwang 2004]; dTDP-4-dehydro-6-deoxy-D-mannose + L-glutamate -> ? + 2-oxoglutarate [Hwang 2004]
Cofactors in Escherichia coli: pyridoxal 5'-phosphate [Hwang 2004]
Inhibitors (-) in Escherichia coli: (aminooxy)acetic acid [Hwang 2004]; gabaculine [Hwang 2004]; hydroxylamine [Hwang 2004]
KM in Escherichia coli: 0.11 mM for dTDP-4-dehydro-6-deoxy-D-glucose (pH 7.5, 25°C) [Hwang 2004]
kcat in Escherichia coli: 0.38 s-1 for dTDP-4-dehydro-6-deoxy-D-glucose (pH 7.5, 25°C) [Hwang 2004]
kcat/KM in Escherichia coli: 3.62 mM-1 s-1 for dTDP-4-dehydro-6-deoxy-D-glucose (pH 7.5, 25°C) [Hwang 2004]
Subunits in Escherichia coli: tetramer (4 * 44000, SDS-PAGE) [Hwang 2004]
Molecular weight in Escherichia coli: 44000 Da (4 * 44000, SDS-PAGE) [Hwang 2004]; 180000 Da (gel filtration) [Hwang 2004]
pH optimum in Escherichia coli: 7.5 [Hwang 2004]
pH range in Escherichia coli: 6-8 [Hwang 2004]
Temperature optimum in Escherichia coli: 37 °C [Hwang 2004]
Temperature range in Escherichia coli: 20-45 °C [Hwang 2004]
Cloning in Escherichia coli: expression in Escherichia coli BL21 [Hwang 2004]
Names used in Escherichia coli: WecE [Hwang 2004]

Protein in Yersinia pseudotuberculosis: type VO [Ohashi 1971]
Natural substrates and products in Yersinia pseudotuberculosis: dTDP-4-amino-4,6-dideoxy-D-galactose + 2-oxoglutarate -> dTDP-4-dehydro-6-deoxy-D-glucose + L-glutamate [Ohashi 1971]
Substrates and products in Yersinia pseudotuberculosis: little activity with L-glutamine or L-alanine [Ohashi 1971]; TDP-4-dehydro-6-deoxy-D-glucose + L-glutamate <=> TDP-4-amino-4,6-dideoxy-D-galactose + 2-oxoglutarate [Ohashi 1971]
Cofactors in Yersinia pseudotuberculosis: pyridoxal 5'-phosphate (absolute requirement, a pyridoxal phosphate protein) [Ohashi 1971]
Activators (+) in Yersinia pseudotuberculosis: Maleate (stabilizing effect) [Ohashi 1971]
Inhibitors (-) in Yersinia pseudotuberculosis: L-cysteine (strong) [Ohashi 1971]
KM in Yersinia pseudotuberculosis: 0.16 mM for TDP-4-amino-4,6-dideoxy-D-galactose (pH 7.0, 38°C) [Ohashi 1971]; 0.22 mM for 2-oxoglutarate (pH 7.0, 38°C) [Ohashi 1971]; 1 mM for TDP-4-keto-6-deoxy-D-glucose (pH 7.0, 38°C) [Ohashi 1971]; 7.9 mM for L-glutamate (pH 7.0, 38°C) [Ohashi 1971]
Specific activity in Yersinia pseudotuberculosis: 1.01 µmol/min/mg (pH 7.0, 38°C) [Ohashi 1971]
pH optimum in Yersinia pseudotuberculosis: 7 [Ohashi 1971]
Temperature optimum in Yersinia pseudotuberculosis: 38 °C (assay at) [Ohashi 1971]
Thermal stability in Yersinia pseudotuberculosis: 65 °C (10 min: 7% remaining activity, 72% remaining activity with addition of pyridoxal 5'-phosphate, 86% remaining activity with addition of pyridoxal 5'-phosphate and potassium maleate) [Ohashi 1971]
Stability in Yersinia pseudotuberculosis: crude extract and partially purified enzyme are unstable, necessity of addition of pyridoxal phosphate during purification [Ohashi 1971]; maleate enhances stabilizing effect of pyridoxal phosphate [Ohashi 1971]
Storage in Yersinia pseudotuberculosis: 0°C or -15°C, purified enzyme, stable for several weeks [Ohashi 1971]
Purification in Yersinia pseudotuberculosis: partial [Ohashi 1971]

Protein in Yersinia pseudotuberculosis VO: type VO [Ohashi 1971]
Natural substrates and products in Yersinia pseudotuberculosis VO: dTDP-4-amino-4,6-dideoxy-D-galactose + 2-oxoglutarate -> dTDP-4-dehydro-6-deoxy-D-glucose + L-glutamate [Ohashi 1971]
Substrates and products in Yersinia pseudotuberculosis VO: little activity with L-glutamine or L-alanine [Ohashi 1971]; TDP-4-dehydro-6-deoxy-D-glucose + L-glutamate <=> TDP-4-amino-4,6-dideoxy-D-galactose + 2-oxoglutarate [Ohashi 1971]

References:
[Ohashi 1971] Ohashi, H.; Matsuhashi, M.; Matsuhashi, S. Thymidine diphosphate 4-acetamido-4,6-dideoxyhexoses. IV. Purification and properties of thymidine diphosphate 4-keto-6-deoxy-D-glucose transaminase from Pasteurella pseudotuberculosis (1971), J. Biol. Chem., 246, 2325-2330.
[Hwang 2004] Hwang, B.Y.; Lee, H.J.; Yang, Y.H.; Joo, H.S.; Kim, B.G. Characterization and investigation of substrate specificity of the sugar aminotransferase WecE from E. coli K12 (2004), Chem. Biol., 11, 915-925.